Automatic matches of the figure's words to Homo sapiens gene names (unchecked): TOLLIP, MYD88, IRAK1, TRAF6, TAB2, TAB1

Caption: The IL-1β signaling pathway activates NF-κB and MAPKs through the IL-1 receptor, leading to the transcription of genes involved in inflammation and immune responses (Created with https://www.biorender.com/ accessed on 3 July 2024)
Paper: Potential Application of Plant-Derived Compounds in Multiple Sclerosis Management. Seth Woodfin, et al. Nutrients. 2024 Sep;16(17). PMC11397714, F2
Pathway figure: IL-1B signaling pathway activates NFKB and MAPKs through the IL-1 receptor, leading to the transcription of genes involved in inflammation and immune responses (Created with https://www
